Curated chemical-gene interactions, Comparative Toxicogenomics Database (part 17 of 20)
Organism: Mus musculus

- the compound results in decreased establishment of Sertoli cell barrier, in Testis, Blood-Testis Barrier (PMID 36087924)
- the compound results in decreased establishment of Sertoli cell barrier, in Blood-Testis Barrier (PMID 36174316)
- Lycopene inhibits the reaction [the compound results in decreased establishment of Sertoli cell barrier], in Testis, Blood-Testis Barrier (PMID 36087924)
- [[Polystyrenes results in increased abundance of Microplastics] which co-treated with the compound] results in decreased establishment of Sertoli cell barrier, in Blood-Testis Barrier (PMID 36174316)
- [diethyl phthalate co-treated with the compound co-treated with Dibutyl Phthalate co-treated with diisononyl phthalate co-treated with diisobutyl phthalate co-treated with butylbenzyl phthalate] results in decreased estradiol secretion, in Ovarian Follicle (PMID 28013214)
- the compound affects estrogen metabolic process, in Serum (PMID 26630026)
- [the compound affects estrogen metabolic process] which results in decreased abundance of Estrogens, in Serum (PMID 26630026)
- [the compound co-treated with Dibutyl Phthalate co-treated with butylbenzyl phthalate co-treated with 4-nonylphenol co-treated with 4-tert-octylphenol] affects estrogen metabolic process, in Testis (PMID 28611354)
- [[the compound co-treated with Dibutyl Phthalate co-treated with butylbenzyl phthalate co-treated with 4-nonylphenol co-treated with 4-tert-octylphenol] affects estrogen metabolic process] which results in decreased abundance of Estradiol, in Testis (PMID 28611354)
- [the compound co-treated with diethyl phthalate co-treated with Dibutyl Phthalate co-treated with butylbenzyl phthalate co-treated with diisononyl phthalate co-treated with diisobutyl phthalate] affects estrogen metabolic process, in Serum (PMID 34597818)
- [[the compound co-treated with diethyl phthalate co-treated with Dibutyl Phthalate co-treated with butylbenzyl phthalate co-treated with diisononyl phthalate co-treated with diisobutyl phthalate] affects estrogen metabolic process] which results in decreased abundance of Estradiol, in Serum (PMID 34597818)
- [diethyl phthalate co-treated with the compound co-treated with Dibutyl Phthalate co-treated with diisononyl phthalate co-treated with diisobutyl phthalate co-treated with butylbenzyl phthalate] results in decreased estrone secretion, in Ovarian Follicle (PMID 28013214)
- the compound affects estrous cycle, in Genitalia, Female (PMID 36929940)
- [the compound co-treated with diisononyl phthalate co-treated with butylbenzyl phthalate co-treated with Dibutyl Phthalate co-treated with diisobutyl phthalate co-treated with diethyl phthalate] affects estrous cycle, in Genitalia, Female (PMID 36929940)
- the compound results in decreased estrous cycle, in Genitalia, Female (PMID 29471507)
- the compound affects estrous cycle phase, in Uterus (PMID 26678702)
- the compound results in decreased exploration behavior (PMID 32303808)
- the compound results in increased fat cell differentiation, in Cells, Cultured (PMID 24503497)
- the compound results in increased fat cell differentiation, in Adipose Tissue (PMID 23277027)
- [diisononyl phthalate co-treated with the compound co-treated with Dibutyl Phthalate] results in increased fat cell differentiation, in Gonads (PMID 29991372)
- [bisphenol A co-treated with Tetrachlorodibenzodioxin co-treated with 2,4,5,2',4',5'-hexachlorobiphenyl co-treated with the compound] inhibits the reaction [[Dietary Fats co-treated with Sucrose] results in increased fat cell proliferation], in Subcutaneous Fat (PMID 25909471)
- [bisphenol A co-treated with Tetrachlorodibenzodioxin co-treated with 2,4,5,2',4',5'-hexachlorobiphenyl co-treated with the compound] inhibits the reaction [[Dietary Fats co-treated with Sucrose] results in increased fat cell proliferation], in Intra-Abdominal Fat (PMID 25909471)
- the compound results in increased fat cell proliferation, in Gonads, Viscera, Adipose Tissue (PMID 28105114)
- the compound results in decreased fatty acid beta-oxidation, in Myocytes, Cardiac (PMID 30284816)
- the compound results in decreased fatty acid biosynthetic process, in Myocytes, Cardiac (PMID 30284816)
- the compound results in decreased fatty acid derivative biosynthetic process, in Testis (PMID 38050670)
- the compound results in decreased fatty acid transport, in Myocytes, Cardiac (PMID 30284816)
- the compound affects feeding behavior (PMID 36087924)
- Lycopene inhibits the reaction [the compound affects feeding behavior] (PMID 36087924)
- the compound affects female gonad development, in Ovary (PMID 26845775)
- the compound affects female meiosis I, in Ovary, Cells, Cultured (PMID 28771232)
- [the compound affects female meiosis I] which results in increased pachytene, in Ovary, Cells, Cultured (PMID 28771232)
- [[the compound affects female meiosis I] which results in increased pachytene] which results in increased expression of H2AX protein, in Ovary, Cells, Cultured (PMID 28771232)
- [the compound co-treated with diisononyl phthalate co-treated with diisobutyl phthalate co-treated with Dibutyl Phthalate co-treated with diethyl phthalate co-treated with butylbenzyl phthalate] results in decreased fertilization, in Epididymis, Spermatozoa (PMID 33711355)
- the compound affects gamma-aminobutyric acid metabolic process, in Brain (PMID 32303808)
- [the compound affects gamma-aminobutyric acid metabolic process] which results in decreased abundance of gamma-Aminobutyric Acid, in Brain (PMID 32303808)
- the compound promotes the reaction [[[Streptozocin co-treated with Dietary Fats co-treated with Dietary Sugars] affects gamma-aminobutyric acid metabolic process] which results in decreased abundance of gamma-Aminobutyric Acid], in Brain (PMID 32303808)
- the compound affects germ cell development, in Testis, Germ Cells (PMID 28123099)
- [the compound co-treated with Dibutyl Phthalate co-treated with diethyl phthalate co-treated with diisobutyl phthalate co-treated with butylbenzyl phthalate co-treated with diisononyl phthalate] results in decreased germ cell development, in Germ Cells (PMID 30802670)
- the compound results in decreased germ cell development, in Spermatogonia (PMID 37059381)
- [Glucose co-treated with the compound] results in decreased glucagon secretion, in Pancreas, Glucagon-Secreting Cells, Cell Line, Tumor (PMID 36674557)
- the compound results in decreased gluconeogenesis, in Myocytes, Cardiac (PMID 30284816)
- the compound promotes the reaction [Streptozocin results in decreased glucose-6-phosphate dehydrogenase activity], in Liver (PMID 31606821)
- the compound results in decreased glucose homeostasis, in Serum (PMID 30660623)
- [the compound results in decreased glucose homeostasis] which results in decreased abundance of Blood Glucose, in Serum (PMID 30660623)
- PPARA gene mutant form inhibits the reaction [the compound results in decreased glucose homeostasis], in Serum (PMID 30660623)
- PPARA gene mutant form inhibits the reaction [[the compound results in decreased glucose homeostasis] which results in decreased abundance of Blood Glucose], in Serum (PMID 30660623)
- [the compound results in decreased susceptibility to INS1 protein] which results in increased glucose import, in 3T3-L1 Cells, Adipocytes (PMID 26630026)
- [[the compound results in decreased susceptibility to INS1 protein] which results in increased glucose import] which results in increased import of Deoxyglucose, in 3T3-L1 Cells, Adipocytes (PMID 26630026)
- the compound results in increased glucose import, in 3T3-L1 Cells, Adipocytes (PMID 26630026)
- [the compound results in increased glucose import] which results in increased uptake of Deoxyglucose, in 3T3-L1 Cells, Adipocytes (PMID 26630026)
- the compound affects glucose metabolic process, in Serum (PMID 23277027)
- [the compound affects glucose metabolic process] which results in increased abundance of Glucose, in Serum (PMID 23277027)
- [the compound co-treated with Dietary Fats] affects glucose metabolic process, in Liver (PMID 34303773)
- the compound results in decreased glucose metabolic process, in Liver, Feces (PMID 34600010)
- the compound affects glutamate biosynthetic process, in Heart (PMID 30284816)
- the compound affects glutamine biosynthetic process, in Heart (PMID 30284816)
- Apigenin inhibits the reaction [the compound results in increased glutathione metabolic process], in Liver, Hepatocytes, Cell Line (PMID 35500696)
- Apigenin inhibits the reaction [[the compound results in increased glutathione metabolic process] which results in increased oxidation of Glutathione], in Liver, Hepatocytes, Cell Line (PMID 35500696)
- the compound affects glutathione metabolic process, in Testis (PMID 35196152, 39360521)
- the compound affects glutathione metabolic process, in Kidney (PMID 32500380)
- [the compound affects glutathione metabolic process] which results in decreased abundance of Glutathione, in Testis (PMID 35196152, 39360521)
- [the compound affects glutathione metabolic process] which results in decreased abundance of Glutathione, in Kidney (PMID 32500380)
- [the compound affects glutathione metabolic process] which results in increased abundance of Glutathione Disulfide, in Kidney (PMID 32500380)
- the compound results in increased glutathione metabolic process, in Liver, Hepatocytes, Cell Line (PMID 35500696)
- [the compound results in increased glutathione metabolic process] which results in increased oxidation of Glutathione, in Liver, Hepatocytes, Cell Line (PMID 35500696)
- Gallic Acid inhibits the reaction [[the compound affects glutathione metabolic process] which results in decreased abundance of Glutathione], in Testis (PMID 35196152)
- selenomethylselenocysteine inhibits the reaction [[the compound affects glutathione metabolic process] which results in decreased abundance of Glutathione], in Testis (PMID 39360521)
- the compound promotes the reaction [[Streptozocin co-treated with Dietary Fats co-treated with Dietary Sugars] results in decreased glutathione peroxidase activity], in Brain (PMID 32303808)
- the compound promotes the reaction [[Streptozocin co-treated with Dietary Fats] results in decreased glutathione peroxidase activity], in Liver (PMID 33484791)
- the compound results in decreased glutathione peroxidase activity, in Brain (PMID 32303808)
- the compound results in decreased glutathione peroxidase activity, in Liver (PMID 33484791)
- the compound results in decreased glutathione peroxidase activity, in Testis (PMID 35196152, 39360521)
- the compound results in decreased glutathione peroxidase activity, in Muscle, Skeletal, Cells (PMID 35659966)
- the compound results in decreased glutathione peroxidase activity, in Nasal Mucosa (PMID 32884073)
- the compound results in decreased glutathione peroxidase activity, in Testis, Cell Line, Transformed (PMID 27084994)
- Gallic Acid inhibits the reaction [the compound results in decreased glutathione peroxidase activity], in Testis (PMID 35196152)
- OVAL protein promotes the reaction [the compound results in decreased glutathione peroxidase activity], in Nasal Mucosa (PMID 32884073)
- selenomethylselenocysteine inhibits the reaction [the compound results in decreased glutathione peroxidase activity], in Testis (PMID 39360521)
- the compound results in decreased glycerolipid biosynthetic process, in Testis (PMID 38050670)
- the compound promotes the reaction [[[Streptozocin co-treated with Dietary Fats] results in increased glycogen metabolic process] which results in decreased abundance of Glycogen], in Liver (PMID 33484791)
- the compound results in increased glycolytic process, in Myocytes, Cardiac (PMID 30284816)
- the compound results in decreased grooming behavior (PMID 26168342)
- the compound results in increased heart contraction, in Embryo, Mammalian, Cell Line, Tumor, Embryoid Bodies (PMID 25351189)
- the compound affects heart development, in Fetal Heart (PMID 29377175)
- [the compound co-treated with Verapamil] results in decreased heart development, in Embryo, Mammalian, Heart (PMID 31086358)
- the compound results in decreased heterotypic cell-cell adhesion, in Sertoli Cells, Leydig Cells, Macrophages (PMID 38730545)
- the compound results in decreased hippocampal pyramidal neuron differentiation, in Hippocampus, Pyramidal Cells (PMID 29688563)
- the compound results in decreased histidine biosynthetic process, in Heart (PMID 30284816)
- the compound results in decreased histone H3-K9 dimethylation, in Testis (PMID 25975992)
- the compound results in decreased histone H3-K9 methylation, in Testis (PMID 25975992)
- the compound results in increased hydrolase activity, acting on ester bonds, in Cerebral Cortex, Astrocytes, Cells, Cultured (PMID 37406783)
- the compound results in increased hypomethylation of CpG island, in Liver (PMID 30691201)
- [the compound results in increased hypomethylation of CpG island] which results in decreased methylation of TRP53 promoter, in Liver (PMID 30691201)
- the compound affects hypoxanthine biosynthetic process, in Heart (PMID 30284816)
- the compound promotes the reaction [[OVAL protein results in increased inflammatory response to antigenic stimulus] which results in increased immunoglobulin production involved in immunoglobulin-mediated immune response], in Serum (PMID 25093321)
- the compound promotes the reaction [[OVAL protein results in increased inflammatory response to antigenic stimulus] which results in increased positive regulation of germinal center formation], in Germinal Center (PMID 25093321)
- the compound promotes the reaction [[OVAL protein results in increased inflammatory response to antigenic stimulus] which results in increased positive regulation of plasma cell differentiation], in Plasma Cells (PMID 25093321)
- the compound promotes the reaction [[OVAL protein results in increased inflammatory response to antigenic stimulus] which results in increased T follicular helper cell differentiation], in T Follicular Helper Cells (PMID 25093321)
- the compound results in decreased initiation of primordial ovarian follicle growth, in Embryo, Mammalian, Ovary, Ovarian Follicle (PMID 34492810)
- the compound results in increased initiation of primordial ovarian follicle growth, in Ovary (PMID 28286118)
- the compound promotes the reaction [Streptozocin results in decreased insulin metabolic process], in Blood, Serum (PMID 31606821)
- the compound results in increased iron import into cell, in Kidney (PMID 36696656)
- the compound results in increased iron import into cell, in Liver (PMID 36438553)
- the compound results in increased iron import into cell, in Testis (PMID 38050670)
- Apigenin inhibits the reaction [the compound results in decreased iron ion homeostasis], in Liver, Hepatocytes, Cell Line (PMID 35500696)
- Apigenin inhibits the reaction [[the compound results in decreased iron ion homeostasis] which results in increased abundance of Ferrous Compounds], in Liver, Hepatocytes, Cell Line (PMID 35500696)
- the compound affects iron ion homeostasis, in Testis (PMID 39360521)
- [the compound affects iron ion homeostasis] which results in increased abundance of Iron, in Testis (PMID 39360521)
- the compound results in decreased iron ion homeostasis, in Liver, Hepatocytes, Cell Line (PMID 35500696)
- [the compound results in decreased iron ion homeostasis] which results in increased abundance of Ferrous Compounds, in Liver, Hepatocytes, Cell Line (PMID 35500696)
- selenomethylselenocysteine inhibits the reaction [[the compound affects iron ion homeostasis] which results in increased abundance of Iron], in Testis (PMID 39360521)
- the compound results in decreased labyrinthine layer blood vessel development, in Placenta, Microvessels (PMID 29753845)
- the compound results in decreased labyrinthine layer morphogenesis, in Placenta (PMID 29753845)
- the compound results in decreased lactate dehydrogenase activity, in Heart (PMID 30284816)
- the compound results in increased L-alanine:2-oxoglutarate aminotransferase activity, in Serum (PMID 30691201)
- [the compound results in increased L-alanine:2-oxoglutarate aminotransferase activity] which results in increased activity of GPT protein, in Serum (PMID 30691201)
- the compound affects L-ascorbic acid metabolic process, in Liver (PMID 31706747)
- the compound results in increased L-aspartate:2-oxoglutarate aminotransferase activity, in Serum (PMID 30691201)
- the compound affects learning (PMID 37302538)
- the compound results in decreased learning or memory (PMID 35354077)
- the compound results in decreased learning or memory, in Brain (PMID 37858774)
- the compound affects leucine biosynthetic process, in Heart (PMID 30284816)
- the compound results in increased leukocyte migration involved in inflammatory response, in Liver (PMID 30691201)
- the compound results in decreased Leydig cell differentiation, in Testis (PMID 27417426)
- [the compound co-treated with Dibutyl Phthalate co-treated with butylbenzyl phthalate co-treated with 4-nonylphenol co-treated with 4-tert-octylphenol] affects Leydig cell proliferation, in Seminiferous Tubules (PMID 28611354)
- the compound affects limb development, in Limb Buds (PMID 28123099)
- the compound affects lipid catabolic process, in Liver (PMID 33484791)
- [the compound affects lipid catabolic process] which results in increased abundance of Malondialdehyde, in Liver (PMID 33484791)
- the compound promotes the reaction [[[Streptozocin co-treated with Dietary Fats] affects lipid catabolic process] which results in increased abundance of Malondialdehyde], in Liver (PMID 33484791)
- the compound results in increased lipid catabolic process, in Liver (PMID 31486570)
- [the compound results in increased lipid catabolic process] which results in increased abundance of Malondialdehyde, in Liver (PMID 31486570)
- the compound affects lipid droplet formation, in Liver (PMID 32325186)
- the compound results in decreased lipid droplet formation, in 3T3-L1 Cells, Adipocytes (PMID 26630026)
- the compound results in increased lipid droplet formation, in Heart, Papillary Muscles, Cells (PMID 30284816)
- [bisphenol A co-treated with the compound co-treated with Dibutyl Phthalate co-treated with butylbenzyl phthalate co-treated with diethyl phthalate co-treated with di-n-octyl phthalate co-treated with diisodecyl phthalate co-treated with diisononyl phthalate] results in increased lipid import into cell, in Liver (PMID 35739755)
- the compound results in increased lipid import into cell, in Liver (PMID 37753369)
- Polyphenols inhibits the reaction [the compound results in increased lipid import into cell], in Liver (PMID 37753369)
- the compound affects lipid metabolic process, in Serum (PMID 28105114)
- [the compound affects lipid metabolic process] which results in increased abundance of Lipids, in Serum (PMID 28105114)
- Apigenin inhibits the reaction [the compound results in increased lipid oxidation], in Liver, Hepatocytes, Cell Line (PMID 35500696)
- Apigenin inhibits the reaction [[the compound results in increased lipid oxidation] which results in increased abundance of Malondialdehyde], in Liver, Hepatocytes, Cell Line (PMID 35500696)
- the compound affects lipid oxidation, in Cerebral Cortex (PMID 35818324)
- [the compound affects lipid oxidation] which results in increased abundance of Malondialdehyde, in Cerebral Cortex (PMID 35818324)
- the compound results in increased lipid oxidation, in Testis (PMID 39360521)
- the compound results in increased lipid oxidation, in Liver, Hepatocytes, Cell Line (PMID 35500696)
- the compound results in increased lipid oxidation, in Kidney (PMID 32500380)
- the compound results in increased lipid oxidation, in Liver (PMID 30691201)
- [the compound results in increased lipid oxidation] which results in increased abundance of Malondialdehyde, in Testis (PMID 39360521)
- [the compound results in increased lipid oxidation] which results in increased abundance of Malondialdehyde, in Liver, Hepatocytes, Cell Line (PMID 35500696)
- [the compound results in increased lipid oxidation] which results in increased abundance of Malondialdehyde, in Kidney (PMID 32500380)
- [the compound results in increased lipid oxidation] which results in increased abundance of Malondialdehyde, in Liver (PMID 30691201)
- selenomethylselenocysteine inhibits the reaction [[the compound results in increased lipid oxidation] which results in increased abundance of Malondialdehyde], in Testis (PMID 39360521)
- the compound results in increased locomotion involved in locomotory behavior (PMID 35818324)
- the compound results in decreased locomotory behavior (PMID 32303808)
- the compound results in increased long-chain fatty acid biosynthetic process, in Heart (PMID 30284816)
- [the compound results in increased long-chain fatty acid biosynthetic process] which results in increased abundance of Oleic Acid, in Heart (PMID 30284816)
- [the compound results in increased long-chain fatty acid biosynthetic process] which results in increased abundance of stearic acid, in Heart (PMID 30284816)
- the compound affects L-phenylalanine biosynthetic process, in Liver (PMID 31706747)
- the compound results in increased lymphocyte migration, in Spleen (PMID 35917956)
- Lycopene inhibits the reaction [the compound results in increased lymphocyte migration], in Spleen (PMID 35917956)
- the compound results in increased lymphocyte proliferation, in Testis (PMID 23892333)
- [diethyl phthalate co-treated with the compound co-treated with diisononyl phthalate co-treated with Dibutyl Phthalate co-treated with diisobutyl phthalate co-treated with butylbenzyl phthalate] results in increased macrophage chemotaxis, in Uterus, Macrophages (PMID 40323316)
- the compound results in increased macrophage proliferation, in Testis (PMID 23892333)
- the compound affects male courtship behavior (PMID 28934723)
- the compound affects male gonad development, in Testis (PMID 39307383)
- [the compound affects male gonad development] which affects seminiferous tubule development, in Testis (PMID 39307383)
- [the compound co-treated with Dibutyl Phthalate co-treated with butylbenzyl phthalate co-treated with 4-nonylphenol co-treated with 4-tert-octylphenol] affects male gonad development, in Testis (PMID 28611354)
- [the compound co-treated with Dibutyl Phthalate co-treated with butylbenzyl phthalate co-treated with 4-nonylphenol co-treated with 4-tert-octylphenol] affects male gonad development, in Seminiferous Epithelium (PMID 28611354)
- [the compound co-treated with Dibutyl Phthalate co-treated with diethyl phthalate co-treated with diisobutyl phthalate co-treated with butylbenzyl phthalate co-treated with diisononyl phthalate] affects male gonad development, in Testis (PMID 30802670)
- the compound results in decreased maternal process involved in female pregnancy, in Ovary (PMID 30649530)
- [the compound co-treated with Dietary Fats] affects meiotic cell cycle, in Ovary, Ovarian Follicle (PMID 30939196)
- the compound affects meiotic cell cycle process involved in oocyte maturation, in Oocytes (PMID 28042535)
- the compound affects meiotic cell cycle process involved in oocyte maturation, in Oocytes, Cells, Cultured (PMID 22147016)
- [the compound affects meiotic cell cycle process involved in oocyte maturation] which results in decreased meiotic metaphase I, in Oocytes, Cells, Cultured (PMID 22147016)
- [the compound affects meiotic cell cycle process involved in oocyte maturation] which results in decreased meiotic metaphase II, in Oocytes (PMID 28042535)
- the compound results in increased meiotic recombination checkpoint signaling, in Ovary, Cells, Cultured (PMID 28771232)
- the compound affects meiotic spindle organization, in Ovary, Oocytes (PMID 34492810)
- the compound affects memory (PMID 37302538)
- Acetylcysteine inhibits the reaction [the compound results in increased mitochondrial fission], in Hippocampus, Cell Line, Transformed, Mitochondria (PMID 31408635)
- the compound results in increased mitochondrial fission, in Hippocampus, Cell Line, Transformed, Mitochondria (PMID 31408635)
- PRDX5 protein inhibits the reaction [the compound results in increased mitochondrial fission], in Hippocampus, Cell Line, Transformed, Mitochondria (PMID 31408635)
- the compound results in increased mitochondrion, in Muscle, Skeletal, Cells, Mitochondria (PMID 35659966)
- the compound results in decreased mitochondrion distribution, in Hippocampus, Neurons (PMID 37858774)
- the compound affects mitochondrion organization, in Epididymis, Epithelial Cells, Mitochondria (PMID 36174316)
- the compound results in decreased mitochondrion organization, in Spleen, Mitochondria (PMID 35917956)
- the compound results in decreased mitochondrion organization, in Testis (PMID 39360521)
- the compound results in decreased mitochondrion organization, in Spermatogonia (PMID 36087924)
- Lycopene inhibits the reaction [the compound results in decreased mitochondrion organization], in Spleen, Mitochondria (PMID 35917956)
- Lycopene inhibits the reaction [the compound results in decreased mitochondrion organization], in Spermatogonia (PMID 36087924)
- [[Polystyrenes results in increased abundance of Microplastics] which co-treated with the compound] affects mitochondrion organization, in Epididymis, Epithelial Cells, Mitochondria (PMID 36174316)
- selenomethylselenocysteine inhibits the reaction [the compound results in decreased mitochondrion organization], in Testis (PMID 39360521)
- the compound affects modulation of chemical synaptic transmission, in Preoptic Area (PMID 37458746)
- the compound results in increased mRNA methylation, in Testis, Spermatocytes, Cell Line (PMID 36423848)
- [the compound results in increased positive regulation of response to DNA damage stimulus] which results in increased mRNA methylation, in Testis, Spermatocytes, Cell Line (PMID 36423848)
- METTL3 promotes the reaction [[the compound results in increased positive regulation of response to DNA damage stimulus] which results in increased mRNA methylation], in Testis, Spermatocytes, Cell Line (PMID 36423848)
- the compound affects muscle cell differentiation, in Myoblasts, Cell Line, Transformed (PMID 24067726)
- [the compound affects muscle cell differentiation] which results in decreased myotube cell migration, in Myoblasts, Cell Line, Transformed (PMID 24067726)
- the compound results in decreased N-acetylglucosamine biosynthetic process, in Heart (PMID 30284816)
- the compound results in decreased NAD biosynthetic process, in Colon, Blood, Serum (PMID 36781136)
- the compound results in increased necroptotic process, in Myoblasts, Cell Line (PMID 35659966)
- the compound results in increased negative regulation of autophagy, in Brain, Hippocampus, Neurons, Cell Line (PMID 38488668)
- the compound results in increased negative regulation of cell cycle G1/S phase transition, in Spermatogonia, Sertoli Cells (PMID 37059381)
- the compound results in increased negative regulation of cell cycle G1/S phase transition, in Testis, Spermatocytes, Cell Line (PMID 36423848)
- Apigenin inhibits the reaction [the compound results in increased negative regulation of cell population proliferation], in Liver, Hepatocytes, Cell Line (PMID 35500696)
- [bisphenol A co-treated with the compound co-treated with Dibutyl Phthalate co-treated with butylbenzyl phthalate co-treated with diethyl phthalate co-treated with di-n-octyl phthalate co-treated with diisodecyl phthalate co-treated with diisononyl phthalate] results in increased negative regulation of cell population proliferation, in Liver, Hepatocytes (PMID 35739755)
- [Dibutyl Phthalate co-treated with the compound] results in increased negative regulation of cell population proliferation, in Pancreas, Insulin-Secreting Cells, Cell Line, Tumor (PMID 33091774)
- the compound results in increased negative regulation of cell population proliferation, in Liver, Hepatocytes, Cell Line (PMID 35500696)
- the compound results in increased negative regulation of cell population proliferation, in Ovary, Ovarian Follicle (PMID 36774801)
- the compound results in increased negative regulation of cell population proliferation, in Colon (PMID 36209858)
- the compound results in increased negative regulation of cell population proliferation, in Ovary, Granulosa Cells (PMID 34492810)
- the compound results in increased negative regulation of cholesterol biosynthetic process, in Testis (PMID 38050670)
- the compound results in increased negative regulation of dendritic spine morphogenesis, in Prefrontal Cortex, Pyramidal Cells, Dendritic Spines (PMID 34781058)
- NISCH affects the reaction [the compound results in increased negative regulation of dendritic spine morphogenesis], in Prefrontal Cortex, Pyramidal Cells, Dendritic Spines, Cells, Cultured (PMID 34781058)
- the compound results in increased negative regulation of DNA methylation, in Brain, Cerebral Cortex (PMID 33497755)
- the compound results in increased negative regulation of DNA methylation, in Spleen, T-Lymphocytes, Dendritic Cells (PMID 33497755)
- [the compound co-treated with Dibutyl Phthalate co-treated with butylbenzyl phthalate co-treated with 4-nonylphenol co-treated with 4-tert-octylphenol] results in increased negative regulation of estradiol secretion, in Testis (PMID 29029336)
- the compound results in increased negative regulation of estradiol secretion, in Testis (PMID 29029336)
- the compound results in increased negative regulation of estradiol secretion, in Blood, Serum (PMID 34492810)
- [diethyl phthalate co-treated with Dibutyl Phthalate co-treated with the compound co-treated with butylbenzyl phthalate co-treated with diisobutyl phthalate co-treated with diisononyl phthalate] results in increased negative regulation of estradiol secretion, in Blood, Serum (PMID 37839492)

Compound: Diethylhexyl Phthalate (MeSH D004051)
